Receptor: GUCA2A
Organism: Homo sapiens
Protein name: Guanylin

Ligands in cell-cell communication lists:
- GUCY2C (Guanylyl cyclase C): listed by HPMR (via LIANA); most lists have ligand and receptor the other way round